D-carnitine degradation I (MetaCyc pathway; reactions matched in BKMS-react)

1. (S)-carnitine + NAD+ = 3-dehydrocarnitine + NADH + H+
   enzyme: (S)-carnitine 3-dehydrogenase (EC 1.1.1.254)
   note: natural substrates
   ids: KEGG R01921; MetaCyc 1.1.1.254-RXN; BRENDA BR923
2. acetyl-CoA + 3-dehydrocarnitine = betainyl-CoA + acetoacetate
   enzyme:  (EC 2.3.1.M85)
   note: natural substrates
   ids: MetaCyc RXN-20778
3. betainyl-CoA + H2O = glycine betaine + coenzyme A + H+
   enzyme:  (EC 3.1.2.M6)
   note: natural substrates
   ids: MetaCyc RXN-22883
Gene names in square brackets are Swiss-Prot proteins with that EC number.